A KEGG ortholog group

## Reactions catalysed
Tetrachlorohydroquinone + NAD+ <=> Chloranil + NADH + H+ (R11585)

## Pathways
Chlorocyclohexane and chlorobenzene degradation (map00361)
Metabolic pathways (map01100)
Microbial metabolism in diverse environments (map01120)

## Functional classification
Enzymes > 1. Oxidoreductases > 1.1  Acting on the CH-OH group of donors > 1.1.1  With NAD+ or NADP+ as acceptor > 1.1.1.404  this ortholog

This ortholog is tetrachlorobenzoquinone reductase.
KEGG ortholog K21607
Symbol: pcpD
EC: 1.1.1.404

## Genes in model organisms
Pseudomonas aeruginosa PAO1: PA3498

## Cross-references
COG: COG1018 COG0633

## References
Yadid I et al. Sequestration of a highly reactive intermediate in an evolving pathway for degradation of pentachlorophenol. Proc Natl Acad Sci U S A 110:E2182-90 (2013) doi:10.1073/pnas.1214052110
